Pathway figure: CAMP-PKA-CREB-BDNF signaling pathway
Paper: An Integrative Pharmacology-Based Pattern to Uncover the Pharmacological Mechanism of Ginsenoside H Dripping Pills in the Treatment of Depression. Libin Zhao, et al. Front Pharmacol. 2020;11:590457. PMC7917282, F7
Automatic matches of the figure's words to Homo sapiens gene names (unchecked): ADCY2, ADCY3, ADCY5, ADCY6, ADCY8, ADCY9, ADCY10, ADCY4, ADCY1, ADCY7, PRKACG, PRKAR1A, PRKAR2A, PRKAR2B, PRKACA, PRKACB, PRKAR1B, ATF2, CREB5, CREB3, CREB3L3, ATF1, CREB1, CREM, CREB3L2, CREB3L1, CREB3L4, BDNF

Caption: The cAMP-PKA-CREB-BDNF signaling pathway.
